Irr regulon
Azorhizobium caulinodans ORS 571, RegPrecise 3

Biological process: Iron homeostasis
Effector: Heme
Regulator family: FUR
Regulator locus tag: AZC_3445, AZC_0367
Regulog: Irr - Rhizobiales
Regulator type: Transcription factor
Regulation mode: repressor
Size: 25 genes in 9 operons
Method: comparative genomics reconstruction; positions are relative to the first gene's start codon

Regulated operons:
Operon bfr
  Site: AGTTTGGAATTGGTCTAATTA at -66 (score 5.3)
  bfr (AZC_2246): Bacterioferritin
Operon sufS2-sufB-sufC-sufD-sufS1-PF01883-PF00903-sufA
  Site: TATTTAGAATAATTCTAATGT at -99 (score 6)
  sufS2 (AZC_3616): Cysteine desulfurase (EC 2.8.1.7)
  sufB (AZC_3615): ABC transporter involved in Fe-S cluster assembly, permease protein
  sufC (AZC_3614): ABC transporter involved in Fe-S cluster assembly, ATP-binding protein
  sufD (AZC_3613): ABC transporter involved in Fe-S cluster assembly, permease protein
  sufS1 (AZC_3612): Cysteine desulfurase (EC 2.8.1.7), SufS subfamily
  PF01883 (AZC_3611): PaaD-like protein (DUF59) involved in Fe-S cluster assembly
  PF00903 (AZC_3610): putative lactoylglutathione lyase
  sufA (AZC_3609): Iron binding protein SufA for iron-sulfur cluster assembly
Operon mbfA
  Site: AAATTAGAAGAGTTCTAAAAA at -36 (score 5.6)
  mbfA (AZC_4085): membrane-bound ferritin
Operon cbrA-cbrB-cbrC-cbrD
  Site: TGTTTGGAATAAATCGAAAAA at -155 (score 5.1)
  cbrA (AZC_0183): iron siderophore ABC transporter, ATPase protein
  cbrB (AZC_0184): iron siderophore ABC transporter, permease protein
  cbrC (AZC_0185): iron siderophore ABC transporter, permease protein
  cbrD (AZC_0186): iron siderophore ABC transporter, substrate bindiing protein
Operon hmuT-hmuU-hmuV
  Site: CAAGTTGATTACCTCTAAACT at -65 (score 3.7)
  hmuT (AZC_4385): Hemin ABC transporter, hemin-binding protein
  hmuU (AZC_4386): Hemin ABC transporter, permease protein
  hmuV (AZC_4387): Hemin ABC transporter, ATPase component
Operon PF00033
  Site: AGTCTGGACCGGTTCTAAACA at -38 (score 5.2)
  PF00033 (AZC_4058): cytochrome b561
Operon fhuA-fhuC-fhuD-fhuB-PF08021
  Site: AGATTTGAATACTTCTGAACT at -53 (score 5.3)
  fhuA (AZC_1626): Ferric hydroxamate outer membrane receptor FhuA
  fhuC (AZC_1625): Ferric hydroxamate ABC transporter (TC 3.A.1.14.3), ATP-binding protein FhuC
  fhuD (AZC_1624): Ferric hydroxamate ABC transporter (TC 3.A.1.14.3), periplasmic substrate binding protein FhuD
  fhuB (AZC_1623): Ferric hydroxamate ABC transporter (TC 3.A.1.14.3), permease component FhuB
  PF08021 (AZC_1622): iron-chelator utilization protein
Operon hmuR
  Site: ACACTGAAACAGTTATAAATA at -82 (score 3.9)
  hmuR (AZC_1632): TonB-dependent haem/haemoglobin receptor
Operon hmuP
  Sites: AATATTGAATCGCTCTAAAGT at -77 (score 5); AGTTTGGAGTCATTCAAATGA at -17 (score 5)
  hmuP (AZC_1578): Hemin ABC transporter, hemin uptake protein
